SULT1A4 (Homo sapiens): relations recorded in Comparative Toxicogenomics Database
Gene-to-gene relations here were derived automatically, often by joining two papers through a shared chemical. They need not mean that one gene acts on the other.

SULT1A4 controls consumption of (S)-ropivacaine [PMID 10460806].
SULT1A4 has its expression controlled by TGFB1 [PMID 30165855].
SULT1A4 is affected by (+)-catechin [PMID 24763279]; 17beta-estradiol [PMID 30165855]; 2,2',4,4'-Tetrabromodiphenyl ether [PMID 31675489]; 2,4-dibromophenyl 2,4,6-tribromophenyl ether [PMID 31675489]; 2-amino-14,16-dimethyloctadecan-3-ol [PMID 32044396]; 3,3',5,5'-tetrabromobisphenol A [PMID 31675489]; aflatoxin B1 [PMID 27153756]; bisphenol A [PMID 30903817, 31675489]; caffeine [PMID 35688186]; decabromodiphenyl ether [PMID 31675489]; irinotecan [PMID 15956246]; paracetamol [PMID 29067470]; valproic acid [PMID 29154799].